MNXR184865: cysteine-S-conjugate N-acetyltransferase

Reaction: acetyl-CoA + felinine = CoA + N-acetylfelinine*
Mass and charge balanced.
Compounds:
- acetyl-CoA (MNXM1104266; chebi:57288), C23H34N7O17P3S, charge -4, SMILES CC(=O)SCCNC(=O)CCNC(=O)[C@H](O)C(C)(C)COP(=O)([O-])OP(=O)([O-])OC[C@H]1O[C@@H](N2C=NC3=C2N=CN=C3N)[C@H](O)[C@@H]1OP(=O)([O-])[O-]
- felinine (MNXM53175; chebi:39390), C8H17NO3S, charge 0, SMILES CC(C)(CCO)SC[C@H](N)C(=O)O
- CoA (MNXM727276; chebi:57287), C21H32N7O16P3S, charge -4, SMILES CC(C)(COP(=O)([O-])OP(=O)([O-])OC[C@H]1O[C@@H](N2C=NC3=C2N=CN=C3N)[C@H](O)[C@@H]1OP(=O)([O-])[O-])[C@@H](O)C(=O)NCCC(=O)NCCS
- N-acetylfelinine* (MNXM819067; chebi:233913), C10H19NO4S, charge 0, SMILES CC(=O)N[C@@H](CSC(C)(C)CCO)C(=O)O
EC numbers: 2.3.1.80 (cysteine-S-conjugate N-acetyltransferase)

The same reaction in each source database:
- MetaCyc RXN-19733: felinine + acetyl-CoA => N-acetylfelinine + coenzyme A + H+
- ModelSEED rxn42919: Acetyl-CoA + S-(4-hydroxy-1-methylpentanyl)-L-cysteine = CoA + H+ + 3-methylbutanol-N-acetyl-L-cysteine
